TMLHE (trimethyllysine hydroxylase, epsilon)
Signalling relations curated in SPIKE. Organism: Homo sapiens.

- Interacts with: MED9 (Y2H) [PMID 17145710]; MED10 (Y2H) [PMID 17145710]; MED29 (Y2H) [PMID 17145710]